# araC regulon

Organism: Escherichia coli K-12 MG1655
Source: CoryneRegNet 7

Activated targets (6):
Operon starting at b1901
  - araF (b1901), arabinose ABC transporter periplasmic binding protein: site CAGTGAGAACGTGCATA and TAGCGGGAAAAGACATA and CAGCAGATTAATCCATA and TAGCCTGGAAATCCTTG, experimental (RegulonDB)
  - araG (b1900), arabinose ABC transporter ATP binding subunit: experimental (RegulonDB)
  - araH (b4460), arabinose ABC transporter membrane subunit: experimental (RegulonDB)
Operon starting at b2841
  - ygeA (b2840), amino acid racemase YgeA: experimental (RegulonDB)
  - araE (b2841), arabinose:H(+) symporter: site TCAGGTCGGAAACAGCA and TATGGATTAAATTGCTG, experimental (RegulonDB)
- araJ (b0396), putative transport protein AraJ: site AAGAGATAATTCGCCCC and TATTCATTATCCTGCTG, experimental (RegulonDB)

Repressed targets (4):
Operon starting at b1498
  - ydeN (b1498), putative sulfatase YdeN: experimental (RegulonDB)
  - ydeM (b1497), putative anaerobic sulfatase maturation enzyme YdeM: experimental (RegulonDB)
Operon starting at b3565
  - xylA (b3565), xylose isomerase: site CTCCCTTTCAGTTGCTC and GTTATTTCACACTGCTA, experimental (RegulonDB)
  - xylB (b3564), xylulokinase: experimental (RegulonDB)

Targets with both effects (4):
Operon starting at b0063
  - araB (b0063), ribulokinase: site TAGCGGATCCTACCTGA, experimental (RegulonDB); site CGGCAGAAAAGTCCACA and TAACAAAAGTGTCTATA and GAAACCAATTGTCCATA, experimental (RegulonDB); site TAGCATTTTTATCCATA, experimental (RegulonDB)
  - araD (b0061), L-ribulose-5-phosphate 4-epimerase AraD: experimental (RegulonDB)
  - araA (b0062), L-arabinose isomerase: experimental (RegulonDB)
- araC (b0064), DNA-binding transcriptional dual regulator AraC: site TCAGGTAGGATCCGCTA, experimental (RegulonDB); site TATGGATAAAAATGCTA, experimental (RegulonDB); site TGTGGACTTTTCTGCCG and TATAGACACTTTTGTTA and TATGGACAATTGGTTTC, experimental (RegulonDB)

Regulator gene: b0064, DNA-binding transcriptional dual regulator AraC
